Acetyl-CoA biosynthesis in Bacillus licheniformis (strain ATCC 14580 / DSM 13 / JCM 2505 / CCUG 7422 / NBRC 12200 / NCIMB 9375 / NCTC 10341 / NRRL NRS-1264 / Gibson 46)

Class: Metabolic intermediate biosynthesis

Sub-pathway: acetyl-CoA from acetate
Step 1 of 2: Acetate kinase, gene ackA (BLi03086), UniProt Q65G65, EC 2.7.2.1
  acetate + ATP = acetyl phosphate + ADP [RHEA:11352]
  Cofactors: Mg(2+), Mn(2+)
  Location: Cytoplasm
  Evidence for the pathway: by sequence model
